IMP biosynthesis via de novo pathway in Chironomus tentans (Midge) (Camptochironomus tentans)

Class: Purine metabolism

Sub-pathway: N(1)-(5-phospho-D-ribosyl)glycinamide from 5-phospho-alpha-D-ribose 1-diphosphate
Step 2 of 2: Trifunctional purine biosynthetic protein adenosine-3, gene GART, UniProt Q26255, EC 6.3.4.13, 6.3.3.1, 2.1.2.2
  5-phospho-beta-D-ribosylamine + glycine + ATP => N(1)-(5-phospho-beta-D-ribosyl)glycinamide + ADP + phosphate + H(+) [RHEA:17453]
  2-formamido-N(1)-(5-O-phospho-beta-D-ribosyl)acetamidine + ATP => 5-amino-1-(5-phospho-beta-D-ribosyl)imidazole + ADP + phosphate + H(+) [RHEA:23032]
  N(1)-(5-phospho-beta-D-ribosyl)glycinamide + (6R)-10-formyltetrahydrofolate => N(2)-formyl-N(1)-(5-phospho-beta-D-ribosyl)glycinamide + (6S)-5,6,7,8-tetrahydrofolate + H(+) [RHEA:15053]
  Cofactors: Mg(2+), Mn(2+)
  Evidence for the pathway: by similarity

Sub-pathway: N(2)-formyl-N(1)-(5-phospho-D-ribosyl)glycinamide from N(1)-(5-phospho-D-ribosyl)glycinamide (10-formyl THF route)
Step 1 of 1: Trifunctional purine biosynthetic protein adenosine-3, gene GART, UniProt Q26255, EC 6.3.4.13, 6.3.3.1, 2.1.2.2
  5-phospho-beta-D-ribosylamine + glycine + ATP => N(1)-(5-phospho-beta-D-ribosyl)glycinamide + ADP + phosphate + H(+) [RHEA:17453]
  2-formamido-N(1)-(5-O-phospho-beta-D-ribosyl)acetamidine + ATP => 5-amino-1-(5-phospho-beta-D-ribosyl)imidazole + ADP + phosphate + H(+) [RHEA:23032]
  N(1)-(5-phospho-beta-D-ribosyl)glycinamide + (6R)-10-formyltetrahydrofolate => N(2)-formyl-N(1)-(5-phospho-beta-D-ribosyl)glycinamide + (6S)-5,6,7,8-tetrahydrofolate + H(+) [RHEA:15053]
  Cofactors: Mg(2+), Mn(2+)
  Evidence for the pathway: by similarity

Sub-pathway: 5-amino-1-(5-phospho-D-ribosyl)imidazole from N(2)-formyl-N(1)-(5-phospho-D-ribosyl)glycinamide
Step 2 of 2: Trifunctional purine biosynthetic protein adenosine-3, gene GART, UniProt Q26255, EC 6.3.4.13, 6.3.3.1, 2.1.2.2
  5-phospho-beta-D-ribosylamine + glycine + ATP => N(1)-(5-phospho-beta-D-ribosyl)glycinamide + ADP + phosphate + H(+) [RHEA:17453]
  2-formamido-N(1)-(5-O-phospho-beta-D-ribosyl)acetamidine + ATP => 5-amino-1-(5-phospho-beta-D-ribosyl)imidazole + ADP + phosphate + H(+) [RHEA:23032]
  N(1)-(5-phospho-beta-D-ribosyl)glycinamide + (6R)-10-formyltetrahydrofolate => N(2)-formyl-N(1)-(5-phospho-beta-D-ribosyl)glycinamide + (6S)-5,6,7,8-tetrahydrofolate + H(+) [RHEA:15053]
  Cofactors: Mg(2+), Mn(2+)
  Function: Trifunctional enzyme that catalyzes three distinct reactions as part of the 'de novo' inosine monophosphate biosynthetic pathway.
  Evidence for the pathway: by similarity
